Curated chemical-gene interactions, Comparative Toxicogenomics Database
Organism: Cricetulus griseus

The compound results in increased expression of mRNA:
- MT1, MT2 (PMID 9443073)

The compound binds to protein:
- MT1 (PMID 8924612)

Interactions in context:
- CAT protein affects the susceptibility to the compound (PMID 11673067)
- 1,1-diethyl-2-hydroxy-2-nitrosohydrazine inhibits the reaction [the compound binds to MT1 protein] (PMID 8924612)

Effects on cell and tissue processes:
- the compound results in decreased cell population proliferation, in CHO Cells (PMID 11749125)
- rottlerin inhibits the reaction [the compound results in decreased cell population proliferation], in CHO Cells (PMID 11749125)
- [the compound Chloride results in increased cellular cadmium ion homeostasis] which results in increased abundance of the compound, in Lung, Cell Line, Intracellular Space (PMID 28464991)

Compound: Cadmium (MeSH D002104)
